Drug: Lidocaine hydrochloride (JAN/USP)
KEGG drug D02086
Also called: Dalcaine (TN); Xylocaine (TN)

[Properties]
* Formula: C14H22N2O. HCl
* Exact mass: 270.1499
* Mol weight: 270.80

[Efficacy]
* Anesthetic (local), Antiarrhythmic, Sodium channel blocker

[Targets]
* SCN1A
* SCN2A
* SCN3A
* SCN4A
* SCN5A
* SCN8A
* SCN9A
* SCN10A
* SCN11A

[Pathways of the targets]
* Adrenergic signaling in cardiomyocytes (hsa04261)
* Dopaminergic synapse (hsa04728)

[Metabolism]
* Enzyme: CYP1A2, CYP3A4

[Class]
* Cardiovascular agent
* DG01653  Antiarrhythmics
* DG01652  Class I antiarrhythmic agent
* DG01651  Class Ib antiarrhythmic agent
* Neuropsychiatric agent
* DG02030  Anesthetics
* DG01675  Local anesthetic
* DG01673  Amide type local anesthetic
* Metabolizing enzyme substrate
* DG01892  CYP1A2 substrate
* DG01633  CYP3A/CYP3A4 substrate
* DG02913  CYP3A4 substrate

[Products]
* 0.5% LIDOCAINE HCL (HF Acquisition Co LLC), GLYDO (Sagent Pharmaceuticals), GLYDO- LIDOCAINE HYDROCHLORIDE JELLY (HF Acquisition Co. LLC), LIDOCAINE (A-S Medication Solutions), LIDOCAINE (ARMAS PHARMACEUTICALS), LIDOCAINE (Fresenius Kabi USA), LIDOCAINE (Hikma Pharmaceuticals USA), LIDOCAINE (Medical Purchasing Solutions), LIDOCAINE (Medical Purchasing Solutions), LIDOCAINE (Sportpharm), LIDOCAINE HCI (HF Acquisition Co LLC), LIDOCAINE HCI (HF Acquisition Co LLC), LIDOCAINE HCI (HF Acquisition Co LLC), LIDOCAINE HCI (HF Acquisition Co LLC), LIDOCAINE HCI (HF Acquisition Co LLC), LIDOCAINE HCI (HF Acquisition Co LLC), LIDOCAINE HCI (HF Acquisition Co LLC), LIDOCAINE HCL (HF Acquisition Co LLC), LIDOCAINE HCL (HF Acquisition Co LLC), LIDOCAINE HYDROCHLORIDE (A-S Medication Solutions), LIDOCAINE HYDROCHLORIDE (ATLANTIC BIOLOGICALS CORP.), LIDOCAINE HYDROCHLORIDE (Advagen Pharma), LIDOCAINE HYDROCHLORIDE (Advanced Rx Pharmacy of Tennessee), LIDOCAINE HYDROCHLORIDE (American Health Packaging), LIDOCAINE HYDROCHLORIDE (Asclemed USA), LIDOCAINE HYDROCHLORIDE (Asclemed USA), LIDOCAINE HYDROCHLORIDE (Asclemed USA), LIDOCAINE HYDROCHLORIDE (Asclemed USA), LIDOCAINE HYDROCHLORIDE (Asclemed USA), LIDOCAINE HYDROCHLORIDE (Atlantic Biologicals Corp.), LIDOCAINE HYDROCHLORIDE (B. Braun Medical), LIDOCAINE HYDROCHLORIDE (Brookfield Pharmaceuticals), LIDOCAINE HYDROCHLORIDE (Bryant Ranch Prepack), LIDOCAINE HYDROCHLORIDE (Bryant Ranch Prepack), LIDOCAINE HYDROCHLORIDE (Camber Pharmaceuticals), LIDOCAINE HYDROCHLORIDE (Camber Pharmaceuticals), LIDOCAINE HYDROCHLORIDE (Cardinal Health 107), LIDOCAINE HYDROCHLORIDE (Cardinal Health 107), LIDOCAINE HYDROCHLORIDE (Chartwell Governmental & Specialty RX), LIDOCAINE HYDROCHLORIDE (Chartwell RX), LIDOCAINE HYDROCHLORIDE (Civica), LIDOCAINE HYDROCHLORIDE (Eugia US LLC), LIDOCAINE HYDROCHLORIDE (Eugia US LLC), LIDOCAINE HYDROCHLORIDE (Eugia US LLC), LIDOCAINE HYDROCHLORIDE (Eugia US LLC), LIDOCAINE HYDROCHLORIDE (Eugia US LLC), LIDOCAINE HYDROCHLORIDE (HF Acquisition Co LLC), LIDOCAINE HYDROCHLORIDE (HF Acquisition Co LLC), LIDOCAINE HYDROCHLORIDE (HF Acquisition Co LLC), LIDOCAINE HYDROCHLORIDE (Henry Schein), LIDOCAINE HYDROCHLORIDE (Henry Schein), LIDOCAINE HYDROCHLORIDE (Henry Schein), LIDOCAINE HYDROCHLORIDE (Henry Schein), LIDOCAINE HYDROCHLORIDE (Henry Schein), LIDOCAINE HYDROCHLORIDE (Henry Schein), LIDOCAINE HYDROCHLORIDE (Henry Schein), LIDOCAINE HYDROCHLORIDE (Heritage Pharmaceuticals Inc. d/b/a Avet Pharmaceuticals), LIDOCAINE HYDROCHLORIDE (Hikma Pharmaceuticals USA), LIDOCAINE HYDROCHLORIDE (Hikma Pharmaceuticals USA), LIDOCAINE HYDROCHLORIDE (Hospira), LIDOCAINE HYDROCHLORIDE (Huons), LIDOCAINE HYDROCHLORIDE (International Medication Systems), LIDOCAINE HYDROCHLORIDE (International Medication Systems), LIDOCAINE HYDROCHLORIDE (International Medication Systems), LIDOCAINE HYDROCHLORIDE (Lannett Company), LIDOCAINE HYDROCHLORIDE (Lifestar Pharma LLC), LIDOCAINE HYDROCHLORIDE (Lifestar Pharma LLC), LIDOCAINE HYDROCHLORIDE (Marlex Pharmaceuticals), LIDOCAINE HYDROCHLORIDE (McKesson Corporation dba SKY Packaging), LIDOCAINE HYDROCHLORIDE (McKesson Corporation dba SKY Packaging), LIDOCAINE HYDROCHLORIDE (Medical Purchasing Solutions), LIDOCAINE HYDROCHLORIDE (Medical Purchasing Solutions), LIDOCAINE HYDROCHLORIDE (Medical Purchasing Solutions), LIDOCAINE HYDROCHLORIDE (Medical Purchasing Solutions), LIDOCAINE HYDROCHLORIDE (Medical Purchasing Solutions), LIDOCAINE HYDROCHLORIDE (Medical Purchasing Solutions), LIDOCAINE HYDROCHLORIDE (Medical Purchasing Solutions), LIDOCAINE HYDROCHLORIDE (Medical Purchasing Solutions), LIDOCAINE HYDROCHLORIDE (Medical Purchasing Solutions), LIDOCAINE HYDROCHLORIDE (Medical Purchasing Solutions), LIDOCAINE HYDROCHLORIDE (Medical Purchasing Solutions), LIDOCAINE HYDROCHLORIDE (Medical Purchasing Solutions), LIDOCAINE HYDROCHLORIDE (NorthStar RxLLC), LIDOCAINE HYDROCHLORIDE (NorthStar RxLLC), LIDOCAINE HYDROCHLORIDE (Novagenix Labs LLC), LIDOCAINE HYDROCHLORIDE (Novitium Pharma LLC), LIDOCAINE HYDROCHLORIDE (NuCare Pharmaceuticals), LIDOCAINE HYDROCHLORIDE (NuCare Pharmaceuticals), LIDOCAINE HYDROCHLORIDE (NuCare Pharmaceuticals), LIDOCAINE HYDROCHLORIDE (PAI Holdings), LIDOCAINE HYDROCHLORIDE (PAI Holdings), LIDOCAINE HYDROCHLORIDE (Precision Dose), LIDOCAINE HYDROCHLORIDE (Preferred Pharmaceuticals), LIDOCAINE HYDROCHLORIDE (ProPharma Distribution), LIDOCAINE HYDROCHLORIDE (ProPharma Distribution), LIDOCAINE HYDROCHLORIDE (ProPharma Distribution), LIDOCAINE HYDROCHLORIDE (ProPharma Distribution), LIDOCAINE HYDROCHLORIDE (ProPharma Distribution), LIDOCAINE HYDROCHLORIDE (ProPharma Distribution), LIDOCAINE HYDROCHLORIDE (REMEDYREPACK), LIDOCAINE HYDROCHLORIDE (Spectra Medical Devices), LIDOCAINE HYDROCHLORIDE (Sportpharm LLC), LIDOCAINE HYDROCHLORIDE (The J. Molner Company LLC), LIDOCAINE VISCOUS (A-S Medication Solutions), LIDOCAINE VISCOUS (Hikma Pharmaceuticals USA)

[Classification]
* Anatomical Therapeutic Chemical (ATC) classification > C CARDIOVASCULAR SYSTEM > C01 CARDIAC THERAPY > C01B ANTIARRHYTHMICS, CLASS I AND III > C01BB Antiarrhythmics, class Ib > C01BB01 Lidocaine
* Anatomical Therapeutic Chemical (ATC) classification > C CARDIOVASCULAR SYSTEM > C05 VASOPROTECTIVES > C05A AGENTS FOR TREATMENT OF HEMORRHOIDS AND ANAL FISSURES FOR TOPICAL USE > C05AD Local anesthetics > C05AD01 Lidocaine
* Anatomical Therapeutic Chemical (ATC) classification > D DERMATOLOGICALS > D04 ANTIPRURITICS, INCL. ANTIHISTAMINES, ANESTHETICS, ETC. > D04A ANTIPRURITICS, INCL. ANTIHISTAMINES, ANESTHETICS, ETC. > D04AB Anesthetics for topical use > D04AB01 Lidocaine
* Anatomical Therapeutic Chemical (ATC) classification > N NERVOUS SYSTEM > N01 ANESTHETICS > N01B ANESTHETICS, LOCAL > N01BB Amides > N01BB02 Lidocaine
* Anatomical Therapeutic Chemical (ATC) classification > R RESPIRATORY SYSTEM > R02 THROAT PREPARATIONS > R02A THROAT PREPARATIONS > R02AD Anesthetics, local > R02AD02 Lidocaine
* Anatomical Therapeutic Chemical (ATC) classification > S SENSORY ORGANS > S01 OPHTHALMOLOGICALS > S01H LOCAL ANESTHETICS > S01HA Local anesthetics > S01HA07 Lidocaine
* Anatomical Therapeutic Chemical (ATC) classification > S SENSORY ORGANS > S02 OTOLOGICALS > S02D OTHER OTOLOGICALS > S02DA Analgesics and anesthetics > S02DA01 Lidocaine
* USP drug classification > Anesthetics > Local Anesthetics > Lidocaine
* Therapeutic category of drugs in Japan > 1  Agents affecting nervous system and sensory organs > 12  Agents affecting peripheral nervous system > 121  Local anesthetics > 1214  Xylidines
* Therapeutic category of drugs in Japan > 1  Agents affecting nervous system and sensory organs > 13  Agents affecting sensory organs > 131  Ophthalmic agents > 1313  Ophthalmic local anesthetics
* Therapeutic category of drugs in Japan > 2  Agents affecting individual organs > 21  Cardiovascular agents > 212  Antiarrhythmic agents > 2129  Others
* Classification of Japanese OTC drugs > Agents for  urogenital organs and anus > 30 Hemorrhoid drugs for external use
* Classification of Japanese OTC drugs > Agents for integumentary system > 57 Analgesic, antipruritic, astringent, and anti-inflammatory remedies (incl. gel patches)
* Risk category of Japanese OTC drugs > Second-class OTC drugs > Inorganic and organic chemicals > Lidocaine
* Drug groups > Cardiovascular agent > DG01653  Antiarrhythmics > DG01652  Class I antiarrhythmic agent > DG01651  Class Ib antiarrhythmic agent > DG00196  Lidocaine
* Drug groups > Neuropsychiatric agent > DG02030  Anesthetics > DG01675  Local anesthetic > DG01673  Amide type local anesthetic > DG00196  Lidocaine
* Drug groups > Metabolizing enzyme substrate > DG01892  CYP1A2 substrate > DG00196  Lidocaine
* Drug groups > Metabolizing enzyme substrate > DG01633  CYP3A/CYP3A4 substrate > DG02913  CYP3A4 substrate > DG00196  Lidocaine
* Drug classes > Cardiovascular agent > DG01653  Antiarrhythmics
* Target-based classification of drugs > Ion channels > Voltage-gated ion channels > Sodium channels > SCN1A
* Target-based classification of drugs > Ion channels > Voltage-gated ion channels > Sodium channels > SCN2A
* Target-based classification of drugs > Ion channels > Voltage-gated ion channels > Sodium channels > SCN3A
* Target-based classification of drugs > Ion channels > Voltage-gated ion channels > Sodium channels > SCN4A
* Target-based classification of drugs > Ion channels > Voltage-gated ion channels > Sodium channels > SCN5A
* Target-based classification of drugs > Ion channels > Voltage-gated ion channels > Sodium channels > SCN8A
* Target-based classification of drugs > Ion channels > Voltage-gated ion channels > Sodium channels > SCN9A
* Target-based classification of drugs > Ion channels > Voltage-gated ion channels > Sodium channels > SCN10A
* Target-based classification of drugs > Ion channels > Voltage-gated ion channels > Sodium channels > SCN11A
* Drug metabolizing enzymes and transporters [br08309.html] > Drug metabolizing enzymes

[Comment]
* Anilide derivative
* Therapeutic category: 1214 1313 2129
* ATC code: C01BB01 C05AD01 D04AB01 N01BB02 R02AD02 S01HA07 S02DA01
* Chemical structure group: DG00196
* Product (DG00196): D00358<JP/US> D02086<JP/US> D08127<JP/US>
* Product (mixture): D04052<JP/US> D04813<JP/US>

[Cross-references]
* CAS: 73-78-9
* PubChem: 7849147
* ChEBI: 50512
* LigandBox: D02086
* NIKKAJI: J231.458D J5.631F
